Ligand: GREM2
Organism: Homo sapiens
Protein name: Gremlin-2

Receptors in cell-cell communication lists:
BMP15 (Bone morphogenetic protein 15): listed by OmniPath ligrecextra; inhibition
BMP2 (Bone morphogenetic protein 2): listed by OmniPath ligrecextra; inhibition; PMID 15039429
BMP4 (Bone morphogenetic protein 4): listed by OmniPath ligrecextra; PMID 15039429
BMP5 (Bone morphogenetic protein 5): listed by OmniPath ligrecextra; inhibition
BMP6 (Bone morphogenetic protein 6): listed by OmniPath ligrecextra; inhibition
BMP7 (Bone morphogenetic protein 7): listed by OmniPath ligrecextra; inhibition
BMP8A (Bone morphogenetic protein 8A): listed by OmniPath ligrecextra; inhibition
BMP8B (Bone morphogenetic protein 8B): listed by OmniPath ligrecextra; inhibition
GDF5 (Growth/differentiation factor 5): listed by OmniPath ligrecextra; inhibition
GDF6 (Growth/differentiation factor 6): listed by OmniPath ligrecextra; inhibition
GDF7 (Growth/differentiation factor 7): listed by OmniPath ligrecextra; inhibition